hsa-miR-516a-5p
Homo sapiens, DIANA-TarBase

Experimentally supported targets (26):
BCLAF1 SPTAN1 COL6A2 SARS1 UBC SLC16A3 MCCC2 TRIM32 SNTA1 SCLY GNAS NNT CKAP5 HCFC1 RSF1 NTNG2 LPAR1 CHD7 ZBTB20 SRRM2 SLU7 RPS5 DUSP10 TGFBI STRIP1
SRSF2
